Organism: Anaeromyxobacter dehalogenans (strain 2CP-C)

Sub-pathway: CMP-3-deoxy-D-manno-octulosonate from 3-deoxy-D-manno-octulosonate and CTP
Step 1 of 1: 3-deoxy-manno-octulosonate cytidylyltransferase, gene kdsB (Adeh_4175), UniProt Q2IH80, EC 2.7.7.38
  3-deoxy-alpha-D-manno-oct-2-ulosonate + CTP = CMP-3-deoxy-beta-D-manno-octulosonate + diphosphate [RHEA:23448]
  Location: Cytoplasm
  Evidence for the pathway: by sequence model

Pathway: CMP-3-deoxy-D-manno-octulosonate biosynthesis (nucleotide-sugar biosynthesis) in Anaeromyxobacter dehalogenans (strain 2CP-C).
